SynGO synapse annotation of Atp6v1d
Organism: Rattus norvegicus
Type: Gene Ontology causal activity model
Rationale: This annotation is part of a systematic annotation of all synaptic vesicle V-ATPases. Rationale: The luminal V-ATPase is known to be present in the membrane of synaptic vesicles where it drives the import of neurotransmitter molecules via a range of antiporter protein complexes (PMID:28383767). The mammalian V-ATPases consists of a peripheral V1 domain and an integral V0 domain (PMID: 16524922). Two-step differential centrifugation and a high-affinity effector protein SidK was used to purify mammalian V-ATPase subunit homologs from synaptic vesicles of rat brain. SDS-PAGE was used to isolate V-ATPase subunits (Fig1B and S1A) and was subjected to mass spectrometry for subunit identification (Fig1C and S1B). Cryogenic Electron Microscopy was used to yield 3D atomic maps of the V-ATPase V1 (Fig 1D, 2A, S5 and S7) and V0 subunits (Fig3A) and demonstrates that ATP6V1D is part of the V1 domain of mammalian V-ATPase. - Based on the constructed 3D cryogenic electron microscopic model , the "extrinsic component of ... membrane" term was chosen.. Experimental description: Membranes enriched for synaptic vesicles were collected from adult Norwegian rat brains. SidK1-278-3xFLAG solution applied to agarose beads and centrifuged. The flow through was then subjected to SDS-PAGE, mass spectropmetry and cryoEM.
Gene products: Atp6v1d

Annotated activities:
1. activity of Atp6v1d [cell fractionation, electron microscopy, mass spectrometry, qualitative western immunoblotting: PMID 32165585]
   occurs in: extrinsic component of synaptic vesicle membrane [PMID 32165585]